PSIP1 (PC4 and SRSF1 interacting protein 1)
Homo sapiens, CollecTRI2

Regulator class: candidate transcription cofactor
Content: signed links from curated resources and from text mining of abstracts (ExTRI2); counts in brackets are statements of an increase or a decrease

Activated targets (30):
- ASIC3 (acid sensing ion channel subunit 3): ExTRI2; PMID 14522957
- S100A9 (S100 calcium binding protein A9): ExTRI2; PMID 20631726
- IL6 (interleukin 6): ExTRI2 (2 up, 0 down); PMID 20631726
- SNAI2 (snail family transcriptional repressor 2): ExTRI2 (2 up, 0 down); PMID 27320882
- HSPB2 (heat shock protein family B (small) member 2): ExTRI2 (3 up, 0 down); PMID 22647853
- CDCA7L (cell division cycle associated 7 like): ExTRI2; PMID 16735438
- ADH4 (alcohol dehydrogenase 4 (class II), pi polypeptide): ExTRI2 (2 up, 0 down); PMID 15238362
- GAP43 (growth associated protein 43): ExTRI2; PMID 17619016
- GLA (galactosidase alpha): ExTRI2; PMID 28430823
- IVL (involucrin): ExTRI2; PMID 12126624
- MLANA (melan-A): ExTRI2; PMID 29175861
- MEIS1 (Meis homeobox 1): ExTRI2; PMID 29084774
- CDH2 (cadherin 2): ExTRI2 (2 up, 0 down); PMID 27320882
- UBE2N (ubiquitin conjugating enzyme E2 N): ExTRI2; PMID 34070855
- FBXO10 (F-box protein 10): ExTRI2 (3 up, 0 down); PMID 23138933
- S100A7 (S100 calcium binding protein A7): ExTRI2; PMID 20631726
- BCL2L1 (BCL2 like 1): ExTRI2; PMID 22647853
- VEGFC (vascular endothelial growth factor C): ExTRI2 (8 up, 0 down); PMID 19724686, 30317243, 19934313, 22911748
- PSME3 (proteasome activator subunit 3): ExTRI2; PMID 34070855
- ADH1A (alcohol dehydrogenase 1A (class I), alpha polypeptide): ExTRI2 (2 up, 0 down); PMID 15238362
- MLIP (muscular LMNA interacting protein): ExTRI2; PMID 17619016
- PDIA3 (protein disulfide isomerase family A member 3): ExTRI2 (4 up, 0 down); PMID 26771192
- HSPB1 (heat shock protein family B (small) member 1): ExTRI2 (8 up, 0 down); PMID 11687539, 11350077, 11274090, 12649267, 16318853, 22275515, 18708362
- CTNNB1 (catenin beta 1): ExTRI2 (2 up, 0 down); PMID 27320882
- CRYAB (crystallin alpha B): ExTRI2 (2 up, 0 down); PMID 11350077, 15326476, 12649267
- ACSM3 (acyl-CoA synthetase medium chain family member 3): ExTRI2; PMID 19657776
- HOTTIP (HOXA distal transcript antisense RNA): ExTRI2; PMID 28384324
- BCL2 (BCL2 apoptosis regulator): ExTRI2; PMID 22647853
- SCN10A (sodium voltage-gated channel alpha subunit 10): ExTRI2; PMID 15464262
- ALDH1A2 (aldehyde dehydrogenase 1 family member A2): ExTRI2 (2 up, 0 down); PMID 15238362

Repressed targets (13):
- ACTA1 (actin alpha 1, skeletal muscle): ExTRI2; PMID 17653039
- ALB (albumin): ExTRI2; PMID 21796653
- ARAP3 (ArfGAP with RhoGAP domain, ankyrin repeat and PH domain 3): ExTRI2; PMID 21796653
- BAX (BCL2 associated X, apoptosis regulator): ExTRI2; PMID 22647853
- CASP9 (caspase 9): ExTRI2; PMID 22647853
- CDC7 (cell division cycle 7): ExTRI2; PMID 19864417
- CDKN1A (cyclin dependent kinase inhibitor 1A): ExTRI2 (1 up, 1 down); PMID 30854807, 17619016
- CYGB (cytoglobin): ExTRI2; PMID 21796653
- FLG (filaggrin): ExTRI2; PMID 20631726
- HOXA9 (homeobox A9): ExTRI2 (1 up, 1 down); PMID 29084774, 23318960
- IPCEF1 (interaction protein for cytohesin exchange factors 1): ExTRI2; PMID 21796653
- SOD3 (superoxide dismutase 3): ExTRI2; PMID 21796653
- TPO (thyroid peroxidase): ExTRI2; PMID 21796653

Targets with no sign in the literature, given a positive sign by the database's default rules (12):
- BRD4 (bromodomain containing 4): ExTRI2; PMID 33795806
- CDKN3 (cyclin dependent kinase inhibitor 3): ExTRI2; PMID 19522825
- EIF2AK2 (eukaryotic translation initiation factor 2 alpha kinase 2): ExTRI2; PMID 12384512
- GCLC (glutamate-cysteine ligase catalytic subunit): ExTRI2; PMID 16403949
- MED1 (mediator complex subunit 1): ExTRI2; PMID 33795806
- MYC (MYC proto-oncogene, bHLH transcription factor): ExTRI2; PMID 16735438
- NANOG (Nanog homeobox): ExTRI2; PMID 36499566
- PRDX6 (peroxiredoxin 6): ExTRI2; PMID 21796653
- RAB4A (RAB4A, member RAS oncogene family): ExTRI2; PMID 31805010
- RHO (rhodopsin): ExTRI2; PMID 21915354
- RPA2 (replication protein A2): ExTRI2; PMID 34070855
- U2AF2 (U2 small nuclear RNA auxiliary factor 2): ExTRI2; PMID 34330897
